OptFlux repository model iCce806: Fructose and mannose metabolism
Organism: an organism that the file does not name
8 reactions and 12 genes.

1. D Fructose 1 phosphate D glyceraldehyde 3 phosphate lyase (r_FBA2), EC 4.1.2.13
   D Fructose 1 phosphate <-> Dihydroxyacetone phosphate + D Glyceraldehyde  (cytosol)
   Genes: (cce_4254) or (cce_1357)

2. fructokinase (r_FRUK), EC 2.7.1.4
   ATP + D Fructose -> ADP + D Fructose 6 phosphate + H+  (cytosol)
   Genes: cce_4168

3. mannose 6 phosphate isomerase (r_MAN6PI), EC 5.3.1.8
   D Mannose 6 phosphate <-> D Fructose 6 phosphate  (cytosol)
   Genes: (cce_4404) or (cce_2771)

4. GDP L fucose NADP 4 oxidoreductase 3 5 epimerizing (r_GDPFUOR), EC 1.1.1.271
   GDP 4 dehydro 6 deoxy D mannose + H+ + Nicotinamide adenine dinucleotide phosphate reduced <-> GDP L fucose + Nicotinamide adenine dinucleotide phosphate  (cytosol)
   Genes: (cce_3232) or (cce_0044)

5. GDPmannose 4 6 dehydratase (r_GDPMD), EC 4.2.1.47
   GDP D mannose -> GDP 4 dehydro 6 deoxy D mannose + H2O  (cytosol)
   Genes: (cce_3335) or (cce_3233)

6. mannose 1 phosphate guanylyltransferase (r_MAN1PT1), EC 2.7.7.13
   GTP + H+ + D Mannose 1 phosphate -> GDP D mannose + Diphosphate  (cytosol)
   Genes: cce_2061

7. mannose 1 phosphate guanylyltransferase GDP (r_MAN1PT2), EC 2.7.7.22
   GDP + H+ + D Mannose 1 phosphate -> GDP D mannose + Phosphate  (cytosol)
   Genes: cce_2253

8. phosphomannomutase (r_PMANM), EC 5.4.2.8
   D Mannose 1 phosphate <-> D Mannose 6 phosphate  (cytosol)
   Genes: (cce_0770) or (cce_2061)